Organism: Homo sapiens
Source: CORUM
Cell line: HEK293 cells; HepG2 cells
Purification: coimmunoprecipitation
Reference: PMID 26389695

Subunits (4):
- RXRG (retinoid X receptor gamma): Retinoic acid receptor RXR-gamma
- NR1H3 (nuclear receptor subfamily 1 group H member 3): Oxysterols receptor LXR-alpha
- CREBBP (CREB binding lysine acetyltransferase): CREB-binding protein
- AJUBA (ajuba LIM protein): LIM domain-containing protein ajuba

Complex: AJUBA-CREBBP-NR1H3-RXRG complex
AJUBA is required for LXRalpha/RXRgamma heterodimer occupancy as well as CBP recruiting at the target chromatins. Depletion of Ajuba in HepG2 cells resulted in drastically decreased binding of Ajuba, LXRalpha RXRgamma and CREBBP at the target chromatins.
Synonyms: AJUBA-CREBBP-LXRalpha-NR2B3 complex
Functions: nucleus; lipid metabolic process; cellular response to hormone stimulus; positive regulation of DNA-templated transcription
